Organism: Arabidopsis thaliana
Source: PlantGSEA

Genes (55):
APPB1, ASAT1, AT1G09320, AT1G19320, AT1G19330, AT1G20800, AT1G24330, AT1G28080, AT1G43680, AT1G57830, AT1G65500, AT1G73950, AT2G07705, AT2G24320, AT2G38690, AT2G46915, AT3G01270, AT3G01960, AT3G04220, AT3G10580, AT3G13228, AT3G28155, AT3G32260, AT3G47380, AT3G51710,
AT3G58280, AT3G63230, AT4G22440, AT4G30740, AT4G32630, AT5G24480, AT5G28090, AT5G36770, AT5G42830, AT5G44980, AT5G61090, bbx23, bZIP68, CLE40, CYP709B2, CYP76C3, DIN2, GATA19, GGT3, GIF3, GSTU24, ORA47, OSB4, PLIM2c, PP2-A7,
SVL5, SYP42, WRKY23, WRKY66, ZFP11

Induced at Least 1.5-Fold in the Chito-octamer-Treated Seedlings (Table S 1 PubmedID:15923325)

Set: RAMONELL_CHITO-OCTAMER-TREATED_SEEDLING_UP
Chitin is a major component of fungal walls and insect exoskeletons. Plants produce chitinases upon pathogen attack and chito-oligomers induce defense responses in plants, though the exact mechanism behind this response is unknown. Using the atH1 Affymetrix microarrays consisting of about 23,000 genes, we examined the response of Arabidopsis (Arabidopsis thaliana) seedlings to chito-octamers and hydrolyzed chitin after 30 min of treatment. The expression patterns elicited by the chito-octamer and hydrolyzed chitin were similar. Microarray expression profiles for several genes were verified via northern analysis or quantitative reverse transcription-PCR. We characterized T-DNA insertion mutants for nine chito-oligomer responsive genes. Three of the mutants were more susceptible to the fungal pathogen, powdery mildew, than wild type as measured by conidiophore production. These three mutants included mutants of genes for two disease resistance-like proteins and a putative E3 ligase. The isolation of loss-of-function mutants with enhanced disease susceptibility provides direct evidence that the chito-octamer is an important oligosaccharide elicitor of plant defenses. Also, this study demonstrates the value of microarray Data for identifying new components of uncharacterized signaling pathways
Authors: Liming Lai and Xijin Ge
Collection: Literature
